Gene cluster studied by experiment.
Organism: Winogradskyella sp. isolate Bin3
Genome: RHLG01000001.1, 87985-112122
Loci: ED556_00425-ED556_00490
Evidence: liquid chromatography and mass spectrometry
PMID: 32071270

Genes in order:

ED556_00425, 1-2124 (-): CAZyme, GH97
ED556_00430, 2127-3806 (-): CAZyme, GH13_19
ED556_00435, 3811-5709 (-): CAZyme, GH13_38
ED556_00440, 5716-8148 (-): CAZyme, GH31
ED556_00445, 8225-9199 (-): CAZyme, CE1
ED556_00450, 9202-11160 (-): CAZyme, GH13_46
ED556_00455, 11205-13511 (-): CAZyme, GH65
ED556_00460 (pgmB), 13538-14224 (-): beta-phosphoglucomutase
ED556_00465, 14217-15581 (-): transporter, TC 2.A.2.6.3
ED556_00470, 15715-16755 (-): transcription factor, LacI,DBD-SUPERFAMILY + 0036955
ED556_00475, 17031-19943 (+): transporter, TC 1.B.14.6.1
ED556_00480, 19950-21554 (+): transporter, TC 8.A.46.1.1
ED556_00485, 21567-22664 (+): SusF/SusE family outer membrane protein
ED556_00490, 22675-24138 (+): SusF/SusE family outer membrane protein

This is alpha-glucan degradation locus of Winogradskyella sp. isolate Bin3 (PUL0611).